Organism: Mus musculus

Ligands in cell-cell communication lists:
1. [this receptor]: listed by CellChatDB v2; PCDH signalling; cell-cell contact; PMID 35253643, 32694982

Receptor: Pcdha4b